Regulated entity: ZXDC
Type: protein
Organism: Homo sapiens
Identifier: Q2QGD7
Protein name: Zinc finger protein ZXDC

Curated causal relations that act on it:
1. Ub:E2 (complex: E2 conjugating enzyme, Ubiquitin) up-regulates the activity of ZXDC by ubiquitination.
  Evidence (PMID 34199813; Homo sapiens): The ubiquitination process is mediated sequentially by three classes of enzymes consisting of a Ub-activating enzyme E1, a Ub-conjugating enzyme E2, and a Ub ligase E3. Ub is first activated by E1 in an adenosine 5′-triphosphate (ATP)-dependent manner t